Organism: Escherichia coli K-12 MG1655
Source: RegulonDB 14.5
Location: 1789808-1791244, reverse strand
Promoter sequences: the transcription start is the capital letter

Genes in order:
1. selO (b1706): protein adenylyltransferase SelO

Transcription units:
- selO, from promoter ydiUp, start -10 from selO, sequence agcgataacccttctgtttgctggtgtttaagacgagagtaaccgtctacactatcaaacAggaggatctatgaccctgtc; activated by IscR. Unrated evidence.

Operon: ydiU
